Organism: Komagataella phaffii (strain GS115 / ATCC 20864) (Yeast) (Pichia pastoris)

Member: Alcohol oxidase 1, gene AOX1 (PAS_chr4_0821), UniProt P04842, EC 1.1.3.13
  a primary alcohol + O2 = an aldehyde + H2O2 [RHEA:19829]
  Cofactors: FAD
  Location: Peroxisome matrix
  Function: Major isoform of alcohol oxidase, which catalyzes the oxidation of methanol to formaldehyde and hydrogen peroxide, the first step in the methanol utilization pathway of methylotrophic yeasts.
Member: Alcohol oxidase 2, gene AOX2 (PAS_chr4_0152), UniProt C4R702, EC 1.1.3.13
  a primary alcohol + O2 = an aldehyde + H2O2 [RHEA:19829]
  Cofactors: FAD
  Location: Peroxisome matrix

Pathway: methane degradation (energy metabolism) in Komagataella phaffii (strain GS115 / ATCC 20864) (Yeast) (Pichia pastoris).
